her4.2 (ZFIN:ZDB-GENE-060815-1)
Organism: Danio rerio
Type: Gene Ontology causal activity model

Annotated activities:
- her4.2 acts causally upstream of or within peripheral nervous system neuron axonogenesis [PMID 19084503]